HIPK3: pathway-derived functional interactions
Reactome functional interaction network. Organism: Homo sapiens.

- HIPK3 is acted on by [expression control] E2F1.